EC 1.11.1.13: manganese peroxidase (BRENDA) (part 4 of 10)
Reaction: 2 Mn(II) + 2 H+ + H2O2 = 2 Mn(III) + 2 H2O
Function in Irpex lacteus: evolution (the enzyme belongs to the ligninolytic peroxidase gene family, 13 MnP genes and five dye-decolorizing peroxidase (DyP) genes are present in the Irpex lacteus strain F17 genome, they represent two different families of heme peroxidases and are unrelated to the fungal class II peroxidases) [Duan 2018]; physiological function (the manganese peroxidase of Irpex lacteus strain 17 is able to degrade recalcitrant aromatic pollutants) [Duan 2018]; evolution (the enzyme belongs to the class II fungal peroxidases (PODs)) [Li 2019]; role of Glu166 in the Mn2+-independent activity [Li 2019]; physiological function (class II fungal peroxidases (PODs), manganese peroxidases (MnPs) are named for their strongMn2+-dependent oxidative activity for an array of aromatic substrates, including phenols, nonphenols, and various industrial dyes) [Li 2019]; physiological function (manganese peroxidase is a key contributor in the microbial ligninolytic system. It mainly oxidizes Mn2+ ions that remain present in wood and soils, into more reactive Mn3+ form, stabilized by fungal chelators like oxalic acids. Mn3+ acts as a diffusible redox intermediate, a low molecular weight compound, which breaks phenolic lignin and produces free radicals that have a tendency to disintegrate involuntarily) [Chowdhary 2019]
Source tissue in Irpex lacteus: culture condition (grown on potato dextrose agar) [Chowdhary 2019]; culture condition (grown on MEG agar slant) [Chowdhary 2019]; culture condition (grown on solid-state fermentation medium) [Chowdhary 2019]
Variants in Irpex lacteus: E166D (site-directed mutagenesis, the E166D mutant shows no obvious improvement to Mn2+-independent oxidative activity of Il-MnP1) [Li 2019]; E166G (site-directed mutagenesis, the mutant shows highly improved Mn2+-independent oxidative activity, as compared to the wild-type enzyme, with 170fold increased Kcat/Km value. Mutant E166G exhibits 27, 17, 75, 14, and 29fold increase to Mn2+-independent oxidative activity of Il-MnP1 for the phenolic substrates (DMP, guaiacol, catechol, HQ) and the nonphenolic substrate (ABTS), respectively, compared to wild-type) [Li 2019]; E166Q (site-directed mutagenesis, the mutant shows highly improved Mn2+-independent oxidative activity, as compared to the wild-type enzyme, with 34fold increased Kcat/Km value. The E166Q mutant displays a 5fold increase to the oxidative activity of Il-MnP1 for all the substrates compared to wild-type Il-MnP1) [Li 2019]; both wild-type Il-MnP1 and the variants exhibit negligible activity on veratryl alcohol oxidation in the absence of Mn2+ [Li 2019]
Subunits in Irpex lacteus: x * 44600, recombinant refolded His6-tagged enzyme, SDS-PAGE, x * 38200, about, MnP6, sequence calculation [Duan 2018]; enzyme secondary structure analysis overview [Duan 2018]; x * 37000, SDS-PAGE [Chowdhary 2019]
pH optimum in Irpex lacteus: 4.5 (optimum peak 1) [Duan 2018]; 7 (optimum peak 2) [Duan 2018]; when comparing the oxidative activity of Il-MnP1 between pH 4.0 and pH 7.4, the oxidative activity of Il-MnP1 at pH 4.0 is usually higher than that at pH 7.4. But there are some exceptions [Li 2019]; 4 (peak 1) [Li 2019]; 7.4 (peak 2) [Li 2019]; 3.5 [Chowdhary 2019]; 4-7 [Chowdhary 2019]; 4.5 [Chowdhary 2019]
Temperature optimum in Irpex lacteus: 30 °C (recombinant enzyme) [Duan 2018]; 30 °C (assay at) [Li 2019]; 28 °C [Chowdhary 2019]; 40 °C [Chowdhary 2019]; 50-60 °C [Chowdhary 2019]
pH stability in Irpex lacteus: 3.5-7.5 (purified recombinant refolded His6-tagged enzyme retaining 75% of maximal activity within this range) [Duan 2018]; 5.5 (stable at) [Chowdhary 2019]; 6 (stable at) [Chowdhary 2019]
Thermal stability in Irpex lacteus: 45 °C (purified recombinant refolded His6-tagged enzyme retaining over 90% of its enzymatic activity below 45°C for 12 h) [Duan 2018]; 40-70 °C (stable at) [Chowdhary 2019]; 65 °C (stable at) [Chowdhary 2019]
Cloning in Irpex lacteus: gene Il-MnP6, DNA and amino acid sequence determination and analysis, sequence comparisons, recombinant expression of His6-tagged enzyme in Escherichia coli strain Rosetta (DE3) in inclusion bodies [Duan 2018]; gene ilmnp1, recombinant expression of isozyme Il-MnP1 [Li 2019]
Purification in Irpex lacteus: recombinant refolded His6-tagged enzyme expressed from Escherichia coli strain Rosetta (DE3) by dialysis and nickel affinity chromatography [Duan 2018]
Renaturation in Irpex lacteus: recombinant His6-tagged isozyme MnP6 from Escherichia coli strain Rosetta(DE3) inclusion bodies, refolding conditions: 1.5 M urea, 150 mM CaCl2, 0.025 mM hemin, 10% glycerol, 0.5 mM GSSG, 0.05 mM MnSO4, 20 mM KCl, and 50 mM Tris-HCl, pH 8.5 [Duan 2018]
Application in Irpex lacteus: biofuel production (microbial MnPs can convert lignin into biomass so that the sugar can be converted into biofuels) [Chowdhary 2019]; environmental protection (manganese peroxidases have a potential for degradation of many xenobiotic compounds and produce polymeric products formulated them into valuable tools for bioremediation purposes) [Chowdhary 2019]; maganese peroxidase (MnP) has a great application potential and ample opportunities in diverse area, such as alcohol, pulp and paper, biofuel, agriculture, cosmetic, textile, and food industries, detailed overview [Chowdhary 2019]
Names used in Irpex lacteus: Il-MnP6 [Duan 2018]; MnP [Duan 2018, Li 2019, Chowdhary 2019]; Il-MnP1 [Li 2019]; short manganese peroxidase [Li 2019]; Mn2+:H2O2 oxidoreductase [Chowdhary 2019]; mnp1 [Chowdhary 2019]

Protein in Lentinus tigrinus: studied in [Sarkar 1997, Ruttimann-Johnson 1994, Hofrichter 2002, Petruccioli 2009]; 8/18 [Lisov 2003]
Natural substrates and products in Lentinus tigrinus: Mn2+ + H+ + H2O2 -> Mn3+ + H2O [Petruccioli 2009]
Substrates and products in Lentinus tigrinus: Mn2+ + H+ + H2O2 -> Mn3+ + H2O [Sarkar 1997, Ruttimann-Johnson 1994, Hofrichter 2002]; MnP oxidizes phenolic and nonphenolic aromatic compounds, e.g. phenol red and veratryl alcohol [Hofrichter 2002]; 2,2'-azino-bis(3-ethylbenzothiazoline-6-sulphonate) + H2O2 -> ? (in absence or presence of Mn2+) [Lisov 2003]; 2,4,6-trichlorophenol + H2O2 -> ? (no oxidation in absence of Mn2+) [Lisov 2003]; 2,6-dimethoxyphenol + H2O2 -> ? (reaction in absence or in presence of Mn2+) [Lisov 2003]; guaiacol + H2O2 -> ? (no oxidation in absence of Mn2+) [Lisov 2003]; hydroquinone + H2O2 -> ? (reaction in absence or in presence of Mn2+) [Lisov 2003]; Mn2+ + H2O2 -> Mn3+ + H2O [Lisov 2003]; o-dianisidine + H2O2 -> ? (in absence or in presence of of Mn2+) [Lisov 2003]; p-phenylenediamine + H2O2 -> ? (in absence or in presence of Mn2+) [Lisov 2003]; 2,2'-azino-bis(3-ethylbenzthiazole-6-sulfonic acid) + H2O2 + H+ <=> ? [Petruccioli 2009]; 2,2'-azinobis(3-ethylbenzothiazoline-6-sulfonic acid) + Mn2+ + ? -> ? [Petruccioli 2009]; 2,2'-azinobis(3-ethylbenzthiazoline)-6-sulfonic acid + H2O2 -> ? [Petruccioli 2009]; 2,2'-azinobis(3-ethylbenzthiazoline)-6-sulfonic acid + H2O2 + Mn2+ -> ? [Petruccioli 2009]; 2,6-dimethoxyphenol + H2O2 -> ? (the highest relative activity for 2,6-dimethoxyphenol oxidation is observed in the presence of 10 mM malonate) [Petruccioli 2009]; 2,6-dimethoxyphenol + H2O2 + Mn2+ -> ? [Petruccioli 2009]; 2,6-dimethoxyphenol + Mn2+ + ? -> ? [Petruccioli 2009]; guaiacol + H2O2 -> ? [Petruccioli 2009]; guaiacol + H2O2 + Mn2+ -> ? [Petruccioli 2009]; guaiacol + Mn2+ + ? -> ? [Petruccioli 2009]; pyrogallol + H2O2 -> ? [Petruccioli 2009]; pyrogallol + H2O2 + Mn2+ -> ? [Petruccioli 2009]; pyrogallol + Mn2+ + ? -> ? [Petruccioli 2009]; veratryl alcohol + H2O2 + Mn2+ -> ? (veratryl alcohol oxidation requires the simultaneous presence of H2O2 and Mn2+) [Petruccioli 2009]; veratryl alcohol + Mn2+ + ? -> ? [Petruccioli 2009]
Cofactors in Lentinus tigrinus: heme (the heme content is 0.96 mol per mole of the enzyme) [Petruccioli 2009]
Metals and ions in Lentinus tigrinus: Mn2+ (required for oxidation of guaiacol and 2,4,6-trichlorophenol) [Lisov 2003]; Manganese [Petruccioli 2009]; Mn2+ (veratryl alcohol oxidation requires the simultaneous presence of H2O2 and Mn2+) [Petruccioli 2009]
Activators (+) in Lentinus tigrinus: diphosphate (diphosphate proves to be the worst chelator, leading to a specific activity about 4.6% of that obtained with tartrate) [Petruccioli 2009]; Lactate (lactate serves as a chelator for the Mn3+ chelate formation, leading to a specific activity about 48.4% of that obtained with tartrate) [Petruccioli 2009]; malonate (the highest stimulation of 2,6-dimethoxyphenol oxidation is observed in the presence of 10 mM malonate, malonate also serves as a chelator for the Mn3+ chelate formation, leading to a specific activity about 54.8% of that obtained with tartrate) [Petruccioli 2009]; oxalate (oxalate serves as a chelator for the Mn3+ chelate formation, leading to a specific activity about 64.7% of that obtained with tartrate) [Petruccioli 2009]; Tartrate (the highest rate of Mn3+ formation is obtained with 10 mM tartrate) [Petruccioli 2009]
KM in Lentinus tigrinus: 0.016 mM for H2O2 [Petruccioli 2009]; 0.016 mM for H2O2 (pH 5.5, 45°C) [Petruccioli 2009]; 0.0713 mM for 2,2'-azino-bis(3-ethylbenzthiazole-6-sulfonic acid) [Petruccioli 2009]; 0.0713 mM for 2,2'-azinobis(3-ethylbenzthiazoline)-6-sulfonic acid (in 0.05 M malonate-NaOH buffer pH 4.0 containing 0.2 mM H2O2, 45°C) [Petruccioli 2009]; 0.076 mM for 2,6-dimethoxyphenol [Petruccioli 2009]; 0.076 mM for 2,6-dimethoxyphenol (in 0.05 M malonate-NaOH buffer pH 4.0 containing 0.2 mM H2O2 and 1.5 mM Mn2+, 45°C) [Petruccioli 2009]; 0.124 mM for Mn2+ [Petruccioli 2009]; 0.124 mM for Mn2+ (pH 5.5, 45°C) [Petruccioli 2009]; 0.196 mM for 2,2'-azino-bis(3-ethylbenzothiazoline-6-sulfonic acid) [Petruccioli 2009]; 0.196 mM for 2,2'-azinobis(3-ethylbenzthiazoline)-6-sulfonic acid (in 0.05 M malonate-NaOH buffer pH 4.0 containing 0.2 mM H2O2 and 1.5 mM Mn2+, 45°C) [Petruccioli 2009]; 0.213 mM for guaiacol [Petruccioli 2009]; 0.213 mM for guaiacol (in 0.05 M malonate-NaOH buffer pH 4.0 containing 0.2 mM H2O2 and 1.5 mM Mn2+, 45°C) [Petruccioli 2009]; 0.293 mM for pyrogallol [Petruccioli 2009]; 0.293 mM for pyrogallol (in 0.05 M malonate-NaOH buffer pH 4.0 containing 0.2 mM H2O2 and 1.5 mM Mn2+, 45°C) [Petruccioli 2009]; 0.56 mM for veratryl alcohol [Petruccioli 2009]; 0.56 mM for veratryl alcohol (in 0.05 M malonate-NaOH buffer pH 4.0 containing 0.2 mM H2O2 and 1.5 mM Mn2+, 45°C) [Petruccioli 2009]; 2.3 mM for guaiacol [Petruccioli 2009]; 2.3 mM for guaiacol (in 0.05 M malonate-NaOH buffer pH 4.0 containing 0.2 mM H2O2, 45°C) [Petruccioli 2009]; 3.74 mM for pyrogallol [Petruccioli 2009]; 3.74 mM for pyrogallol (in 0.05 M malonate-NaOH buffer pH 4.0 containing 0.2 mM H2O2, 45°C) [Petruccioli 2009]; 6.954 mM for 2,6-dimethoxyphenol [Petruccioli 2009]; 6.954 mM for 2,6-dimethoxyphenol (in 0.05 M malonate-NaOH buffer pH 4.0 containing 0.2 mM H2O2, 45°C) [Petruccioli 2009]
kcat in Lentinus tigrinus: 0.45 s-1 for veratryl alcohol [Petruccioli 2009]; 0.45 s-1 for veratryl alcohol (in 0.05 M malonate-NaOH buffer pH 4.0 containing 0.2 mM H2O2 and 1.5 mM Mn2+, 45°C) [Petruccioli 2009]; 0.74 s-1 for guaiacol [Petruccioli 2009]; 0.74 s-1 for guaiacol (in 0.05 M malonate-NaOH buffer pH 4.0 containing 0.2 mM H2O2, 45°C) [Petruccioli 2009]; 1.87 s-1 for 2,2'-azinobis(3-ethylbenzthiazoline-6-sulfonic acid) Mn2+ [Petruccioli 2009]; 1.87 s-1 for 2,2'-azinobis(3-ethylbenzthiazoline)-6-sulfonic acid (in 0.05 M malonate-NaOH buffer pH 4.0 containing 0.2 mM H2O2, 45°C) [Petruccioli 2009]; 5.67 s-1 for 2,6-dimethoxyphenol [Petruccioli 2009]; 5.67 s-1 for 2,6-dimethoxyphenol (in 0.05 M malonate-NaOH buffer pH 4.0 containing 0.2 mM H2O2, 45°C) [Petruccioli 2009]; 8.92 s-1 for guaiacol [Petruccioli 2009]; 8.92 s-1 for guaiacol (in 0.05 M malonate-NaOH buffer pH 4.0 containing 0.2 mM H2O2 and 1.5 mM Mn2+, 45°C) [Petruccioli 2009]; 9.98 s-1 for pyrogallol [Petruccioli 2009]; 9.98 s-1 for pyrogallol (in 0.05 M malonate-NaOH buffer pH 4.0 containing 0.2 mM H2O2, 45°C) [Petruccioli 2009]; 20.2 s-1 for 2,2'-azino-bis(3-ethylbenzothiazoline-6-sulfonic acid) [Petruccioli 2009]; 20.2 s-1 for 2,2'-azinobis(3-ethylbenzthiazoline)-6-sulfonic acid (in 0.05 M malonate-NaOH buffer pH 4.0 containing 0.2 mM H2O2 and 1.5 mM Mn2+, 45°C) [Petruccioli 2009]; 20.95 s-1 for pyrogallol [Petruccioli 2009]; 20.95 s-1 for pyrogallol (in 0.05 M malonate-NaOH buffer pH 4.0 containing 0.2 mM H2O2 and 1.5 mM Mn2+, 45°C) [Petruccioli 2009]; 26.26 s-1 for 2,6-dimethoxyphenol [Petruccioli 2009]; 26.26 s-1 for 2,6-dimethoxyphenol (in 0.05 M malonate-NaOH buffer pH 4.0 containing 0.2 mM H2O2 and 1.5 mM Mn2+, 45°C) [Petruccioli 2009]; 121 s-1 for H2O2 [Petruccioli 2009]; 121 s-1 for H2O2 (with 1.5 mM Mn2+ as cosubstrate, pH 5.5, 45°C) [Petruccioli 2009]; 242.4 s-1 for Mn2+ [Petruccioli 2009]; 242.4 s-1 for Mn2+ (with 0.2 mM H2O2 as cosubstrate, pH 5.5, 45°C) [Petruccioli 2009]
Specific activity in Lentinus tigrinus: 40 µmol/min/mg (purification step culture supernatant) [Petruccioli 2009]; 40 µmol/min/mg (culture supernatant, pH 5.5, 45°C) [Petruccioli 2009]; 41 µmol/min/mg (purification step ultrafiltration) [Petruccioli 2009]; 169 µmol/min/mg (purification step chromatography on a concanavalin-A Sepharose column) [Petruccioli 2009]; 288 µmol/min/mg (purification step gel filtration) [Petruccioli 2009]; 288 µmol/min/mg (after 7.2fold purification, pH 5.5, 45°C) [Petruccioli 2009]
Post-translational modification in Lentinus tigrinus: glycoprotein (N-glycosylation of about 5.3% of the high-mannose type) [Petruccioli 2009]; glycoprotein (the enzyme displays an extent of N-glycosylation of about 5.3% of the high-mannose type) [Petruccioli 2009]
Subunits in Lentinus tigrinus: monomer [Petruccioli 2009]; monomer (1 * 50500, SDS-PAGE) [Petruccioli 2009]
Molecular weight in Lentinus tigrinus: 43000 Da [Hofrichter 2002]; 50500 Da (gel filtration) [Petruccioli 2009]; 50500 Da (determined by gel filtration and SDS-PAGE) [Petruccioli 2009]
pH optimum in Lentinus tigrinus: 3 (optimal pH for the Mn-dependent oxidation of veratryl alcohol) [Petruccioli 2009]; 3 (optimum pH for the Mn2+-dependent oxidation of veratryl alehyde) [Petruccioli 2009]; 3.5-4.5 (pH optimum for Mn2+-independent DMOP oxidation) [Petruccioli 2009]; 4-4.5 (pH optimum for Mn2+-dependent DMOP oxidation) [Petruccioli 2009]; 5.5 [Petruccioli 2009]
pH range in Lentinus tigrinus: 3.5-6.5 (Mn2+ oxidation shows an optimum in the range 5.5-5.75 and negligible activity at pH values below 3.5 and above 6.5) [Petruccioli 2009]; 3.5-4.5 (optima for Mn2+-independent 2,6-dimethoxyphenol oxidation) [Petruccioli 2009]; 4-4.5 (optima for Mn2+-dependent 2,6-dimethoxyphenol oxidation) [Petruccioli 2009]; 5.5-5.8 (the pH-activity profile for Mn2+ oxidation shows an optimum in the range 5.5 - 5.75 and negligible activity at pHs below 3.5 and above 6.5) [Petruccioli 2009]
Temperature optimum in Lentinus tigrinus: 45 °C [Petruccioli 2009]; 45 °C (optimum temperature for the oxidation of Mn2+ and DMOP) [Petruccioli 2009]
Temperature range in Lentinus tigrinus: 10-60 °C (the enzyme shows relative activities of 34, 50, and 47% at 10, 40, and 60°C, respectively) [Petruccioli 2009]
pI in Lentinus tigrinus: 4.07 [Petruccioli 2009]; 4.1 (isoelectric focusing) [Petruccioli 2009]
pH stability in Lentinus tigrinus: 3.5-5.5 (the enzyme shows a half-life of 8.8 h at pH 3.5, the half-lives of MnP activity at pH 4.5, 5.0, and 5.5 are 89.5, 99, and 101 h, respectively) [Petruccioli 2009]
Thermal stability in Lentinus tigrinus: 50-70 °C (the enzyme is rather unstable at 50, 60, and 70°C, resulting in half-lives of 660, 105, and 41 s, respectively) [Petruccioli 2009]
Purification in Lentinus tigrinus: purification scheme involves ultrafiltration, affinity chromatography on concanavalin-A Sepharose and gel filtration [Petruccioli 2009]; ultrafiltration, Concanavalin-A Sepharose column chromatography and Superdex 75 gel filtration [Petruccioli 2009]
Names used in Lentinus tigrinus: hybrid Mn-peroxidase [Lisov 2003]; manganese peroxidase [Petruccioli 2009]; Mn2+: hydrogen peroxide oxidoreductase [Petruccioli 2009]; Mn2+:hydrogen peroxide oxidoreductase [Petruccioli 2009]; MnP II [Petruccioli 2009]

Protein in Pleurotus ostreatus: white rot basidomycete, 3 isoenzymes: MnP1, MnP2 and MnP3 [Giardina 2000]; importance of media composition in the production of different isoenzymes; white rot basidomycete, 3 isoenzymes: MnP1, MnP2 and MnP3 [Sarkar 1997]; studied in [Martinez 1996, Palma 2000, Hofrichter 2002, Kamitsuji 2004, Kamitsuji 2005, Deguchi 2002, Erden 2009]
Natural substrates and products in Pleurotus ostreatus: Mn2+ + H+ + H2O2 -> Mn3+ + H2O (involved in lignin-degradation) [Giardina 2000, Sarkar 1997, Martinez 1996, Palma 2000, Hofrichter 2002]; Mn2+ + H+ + H2O2 -> Mn3+ + H2O (preferential degradation of lignin in wheat straw) [Sarkar 1997]
Substrates and products in Pleurotus ostreatus: 2,6-dimethoxyphenol + H2O2 -> ? [Giardina 2000, Sarkar 1997, Erden 2009]; Mn2+ + H+ + H2O2 -> Mn3+ + H2O (product: Mn3+ oxidizes 2,6-dimethoxyphenol) [Giardina 2000, Martinez 1996, Palma 2000]; Mn2+ + H+ + H2O2 -> Mn3+ + H2O (product: Mn3+ oxidizes syringaldazine) [Giardina 2000]; Mn2+ + H+ + H2O2 -> Mn3+ + H2O (product: Mn3+ oxidizes guaiacol) [Giardina 2000]; enzyme oxidizes 2,2-azino-di-3-ethylbenzothiazoline-6-sulfonate [Giardina 2000]; no activity with veratryl alcohol [Giardina 2000, Palma 2000]; Mn2+-dependent and Mn2+-independent peroxidase activities when tested on the phenolic substrates 2,6-dimethoxyphenol, 2,2-azino-di-3-ethylbenzothiazoline-6-sulfonate, guaiacol and syringaldazine, more rapid oxidation in presence of Mn2+ [Giardina 2000]; enzyme oxidizes 2,6-dimethoxyphenol [Giardina 2000]; Mn2+ + H+ + H2O2 -> Mn3+ + H2O (oxidizes Mn2+ as the best substrate) [Sarkar 1997]; in absence of Mn2+ the enzyme oxidizes 2,2-azino-di-3-ethylbenzothiazoline-6-sulfonate [Sarkar 1997, Martinez 1996]; Mn2+-independent peroxidase activity on 2,6-dimethoxyphenol and veratryl alcohol [Sarkar 1997, Martinez 1996, Palma 2000]; Mn2+-independent oxidase activity on NAD(P)H [Sarkar 1997, Martinez 1996]; veratryl alcohol + H2O2 -> ? + H2O [Sarkar 1997]; Mn2+ + H+ + H2O2 -> Mn3+ + H2O [Hofrichter 2002]; Mn2+ + H2O2 -> Mn3+ + H2O [Kamitsuji 2004, Deguchi 2002]; veratryl alcohol + H2O2 -> ? + H2O (reaction in absence of Mn2+) [Kamitsuji 2004]; H2O2 + Poly R-478 -> ? (Mn2+ is required for reaction with Poly R-478 with MnP3) [Kamitsuji 2005]; H2O2 + Poly R-478 -> ? (MnP2 depolymerizes the polymeric azo dye,Poly R-478, regardless of the presence of Mn2+, to complete its catalytic cycle) [Kamitsuji 2005]; direct oxidation of Rnase by MnP2 [Kamitsuji 2005]; NADH + acetate -> NAD+ + ? [Deguchi 2002]; NADH + lactate -> NAD+ + ? [Deguchi 2002]; NADH + malate -> NAD+ + ? [Deguchi 2002]; NADH + tartrate -> NAD+ + ? [Deguchi 2002]; guaiacol + H2O2 -> ? [Erden 2009]
Cofactors in Pleurotus ostreatus: heme (iron protoporphyrin IX prosthetic group) [Giardina 2000]; heme [Martinez 1996, Palma 2000, Hofrichter 2002]
Metals and ions in Pleurotus ostreatus: Mn2+ [Giardina 2000, Erden 2009]; Mn2+ (required for reaction with Poly R-478 with MnP3) [Kamitsuji 2005]
Activators (+) in Pleurotus ostreatus: strong increase of MnP levels by growth in presence of peptone, compared with glucose-ammonium tartrate medium [Sarkar 1997, Martinez 1996]; H2O2 (accelerates oxidation of NADH in reaction mixture containing alpha-hydroxy acid, no acceleration in reaction mixture containing acetate) [Deguchi 2002]
Inhibitors (-) in Pleurotus ostreatus: catalase (inhibits oxidation of NADH in reaction mixture containing alpha-hydroxy acid) [Deguchi 2002]; Superoxide dismutase (inhibits oxidation of NADH in reaction mixture containing acetate) [Deguchi 2002]
KM in Pleurotus ostreatus: 0.014 mM for Mn2+ (MnP3) [Giardina 2000]; 0.0293-0.0294 mM for H2O2 (MnP2 and MnP3) [Giardina 2000]; 0.0838 mM for Mn2+ (MnP2) [Giardina 2000]; 0.092 mM for 2,6-dimethoxyphenol (MnP3) [Giardina 2000]; 0.004 mM for H2O2 (0.1 mM 2,6-dimethoxyphenol) [Sarkar 1997]; 0.01 mM for Mn2+ (0.1 mM 2,6-dimethoxyphenol, 0.1 mM H2O2) [Sarkar 1997]; 0.011 mM for 2,6-dimethoxyphenol (0.1 mM Mn2+, 0.1 mM H2O2) [Sarkar 1997]; 0.015 mM for H2O2 (0.1 mM Mn2+) [Sarkar 1997]; 0.018 mM for Mn2+ (0.1 mM H2O2) [Sarkar 1997]; 0.04 mM for NADH [Sarkar 1997]; 0.95 mM for 2,6-dimethoxyphenol (0.1 mM H2O2) [Sarkar 1997]; 4.1 mM for veratryl alcohol (0.1 mM H2O2) [Sarkar 1997]; 0.0166 mM for H2O2 (reaction with Mn2+) [Kamitsuji 2004]; 0.0178 mM for H2O2 (reaction with Mn2+) [Kamitsuji 2004]; 0.0198 mM for Mn2+ [Kamitsuji 2004]; 0.0802 mM for Mn2+ [Kamitsuji 2004]; 0.646 mM for veratryl alcohol [Kamitsuji 2004]; 3.3 mM for veratryl alcohol [Kamitsuji 2004]
kcat in Pleurotus ostreatus: 100 s-1 for Mn2+ (MnP2) [Giardina 2000]; 100 s-1 for H2O2 (MnP2) [Giardina 2000]; 200 s-1 for 2,6-dimethoxyphenol (MnP3) [Giardina 2000]; 230 s-1 for Mn2+ (MnP3) [Giardina 2000]; 230 s-1 for H2O2 (MnP3) [Giardina 2000]
Specific activity in Pleurotus ostreatus: 221 µmol/min/mg [Sarkar 1997]
Source tissue in Pleurotus ostreatus: fruit body [Erden 2009]
Post-translational modification in Pleurotus ostreatus: glycoprotein (presence of high-mannose-type glucans) [Giardina 2000]; glycoprotein (5% carbohydrate content) [Sarkar 1997]; glycoprotein [Martinez 1996, Palma 2000, Hofrichter 2002]
Subunits in Pleurotus ostreatus: monomer (1 * 41000, MnP2, 1 * 38000, MnP3, SDS-PAGE) [Giardina 2000]; x * 43000, SDS-PAGE [Sarkar 1997, Martinez 1996]; monomer [Palma 2000]; x * 42000, SDS-PAGE [Kamitsuji 2004]
Molecular weight in Pleurotus ostreatus: 38000 Da (1 * 41000, MnP2, 1 * 38000, MnP3, SDS-PAGE) [Giardina 2000]; 41000 Da (MnP2, gel filtration) [Giardina 2000]; 47000 Da (MnP3, gel filtration) [Giardina 2000]; 43000 Da (x * 43000, SDS-PAGE) [Sarkar 1997, Martinez 1996]; 42000-45000 Da [Hofrichter 2002]; 42000 Da (x * 42000, SDS-PAGE) [Kamitsuji 2004]
pH optimum in Pleurotus ostreatus: MnP2: pI 3.7, MnP3: pI 3.5 [Giardina 2000]; 2.5 (oxidation of 2,6-dimethoxyphenol in absence of Mn2+) [Giardina 2000]; 4 (oxidation of Mn2+) [Giardina 2000]; 4.5 (oxidation of 2,6-dimethoxyphenol in presence of Mn2+) [Giardina 2000, Sarkar 1997]; pI: 3.8 [Sarkar 1997]; 3 (oxidation of 2,6-dimethoxyphenol and veratryl alcohol in absence of Mn2+) [Sarkar 1997, Martinez 1996]; 3.5 (oxidation of NAD(P)H) [Sarkar 1997, Martinez 1996]; 5 (oxidation of Mn2+) [Sarkar 1997, Martinez 1996]; 4 [Martinez 1996]
Temperature optimum in Pleurotus ostreatus: 25 °C (assay at) [Giardina 2000]
pI in Pleurotus ostreatus: 3.77 (isoelectric focusing) [Kamitsuji 2004]; 4.06 (isoelectric focusing) [Kamitsuji 2004]
Cloning in Pleurotus ostreatus: cloning and sequencing of the gene encoding MnP2, promoter region is analyzed, nucleotide sequence of the cDNA encoding MnP1, mnp1 is located on chromosome IV, mnp2 on chromosome VI and mnp3 on chromosome V [Giardina 2000]; isoenzymes are encoded by different genes [Sarkar 1997]
Purification in Pleurotus ostreatus: MnP2 and MnP3, purified from poplar culture [Giardina 2000]; 35.8fold purification [Sarkar 1997]
Application in Pleurotus ostreatus: nutrition (biotechnological applications related to animal feeding) [Sarkar 1997]; paper production (preferential degradation of lignin in wheat straw, an important property for biotechnological applications related to pulp and paper industry) [Sarkar 1997]; paper production [Palma 2000]
Names used in Pleurotus ostreatus: MnP-GY (isoenzyme synthesized in glucose-yeast extract medium has VTCATGQTTANE at the N-terminus) [Kamitsuji 2004]; MnP-PGY (isoenzyme synthesized in peptone-glucose-yeast extract medium has ATCADGRTTANA at the N-terminus) [Kamitsuji 2004]; MnP2 [Kamitsuji 2005]; MnP3 [Kamitsuji 2005]; multifunctional manganese peroxidase [Kamitsuji 2005]; manganese peroxidase [Erden 2009]

Protein in Gelatoporia subvermispora: white rot fungus, strains L-14807, L-15225, FP-104027, FP-90031-sp, FP-105752 [Ruttimann 1992]; studied in [Ruttimann-Johnson 1994, Sato 2009]; up to 11 isoenzymes [Hofrichter 2002]; FP-105752 [Alvarez 2009]; MnP6 (M2REM6) [Fernandez-Fueyo 2014]; A0A2I7M8U2, A0A2I7M8W6, MnP-2 (O42736) [Lin 2018]; Cerrena subvermispora [Chowdhary 2019]
Natural substrates and products in Gelatoporia subvermispora: Mn2+ + H+ + H2O2 -> Mn3+ + H2O (product: the product Mn3+ is involved in the oxidative degradation of lignin in white-rot basidiomycetes, induced by Mn2+) [Ruttimann 1992]; Mn2+ + H+ + H2O2 -> Mn3+ + H2O [Hofrichter 2002]; 2 Mn(II) + 2 H+ + H2O2 -> 2 Mn(III) + 2 H2O [Lin 2018, Chowdhary 2019]
Substrates and products in Gelatoporia subvermispora: Mn2+ + H+ + H2O2 -> Mn3+ + H2O [Ruttimann 1992, Ruttimann-Johnson 1994]; Mn2+ + di(2-methylpent-2-enyl) sulfide + H+ -> Mn3+ + 2,4-dimethylthiophene + 2-methyl-2-pentenal + H2O [Sato 2009]; 2 Mn(II) + 2 H+ + H2O2 -> 2 Mn(III) + 2 H2O [Fernandez-Fueyo 2014]; 2 veratryl alcohol + H2O2 -> 2 veratraldehyde + H2O (no substrate of wild-type) [Fernandez-Fueyo 2014]; 2,2'-azino-bis(3-ethylbenzthiazole-6-sulfonic acid) + H2O2 -> ? (no substrate of wild-type) [Fernandez-Fueyo 2014]; Reactive Black 5 + H2O2 -> ? + H2O (no substrate of wild-type) [Fernandez-Fueyo 2014]; 2,6-dimethoxyphenol + 2 H+ + H2O2 -> oxidized 2,6-dimethoxyphenol + 2 H2O [Lin 2018]; phenol red + H2O2 -> ? [Chowdhary 2019]
Cofactors in Gelatoporia subvermispora: heme [Alvarez 2009, Chowdhary 2019]; heme b [Lin 2018]
Metals and ions in Gelatoporia subvermispora: MnP synthesis depends on Mn2+ in growth medium [Ruttimann 1992]; Manganese [Sato 2009, Alvarez 2009]; Ca2+ (required, 2 Ca2+ per subunit) [Lin 2018]; Fe2+ (in the heme group) [Lin 2018]
Activators (+) in Gelatoporia subvermispora: H2O2 (H2O2-dependent) [Ruttimann 1992]; copper ACE1 transcription factor-mediated expression of genes encoding manganese peroxidase [Alvarez 2009]
KM in Gelatoporia subvermispora: 0.0054 mM for Reactive Black 5 (mutant T162S/S168W/F258E/F262M/F268K/Q271N/S272R/S275G, 25°C, pH 5.0) [Fernandez-Fueyo 2014]; 0.0085 mM for Mn(II) (mutant S168W, 25°C, pH 5.0) [Fernandez-Fueyo 2014]; 0.0087 mM for Mn(II) (wild-type, 25°C, pH 5.0) [Fernandez-Fueyo 2014]; 0.011 mM for Mn(II) (mutant T162S/S168W/F258E/F262M/F268K/Q271N/S272R/S275G, 25°C, pH 5.0) [Fernandez-Fueyo 2014]; 0.0126 mM for Reactive Black 5 (mutant S168W, 25°C, pH 5.0) [Fernandez-Fueyo 2014]; 0.06 mM for 2,2'-azino-bis(3-ethylbenzthiazole-6-sulfonic acid) (mutant S168W, 25°C, pH 5.0) [Fernandez-Fueyo 2014]; 2.74 mM for veratryl alcohol (mutant S168W, 25°C, pH 5.0) [Fernandez-Fueyo 2014]; 21.6 mM for veratryl alcohol (mutant T162S/S168W/F258E/F262M/F268K/Q271N/S272R/S275G, 25°C, pH 5.0) [Fernandez-Fueyo 2014]; 0.0122 mM for Mn(II) (pH 5.0, 25°C, recombinant isozyme) [Lin 2018]; 0.0226 mM for Mn(II) (pH 5.0, 25°C, recombinant isozyme) [Lin 2018]
kcat in Gelatoporia subvermispora: 0.54 s-1 for veratryl alcohol (mutant S168W, 25°C, pH 5.0) [Fernandez-Fueyo 2014]; 1.4 s-1 for 2,2'-azino-bis(3-ethylbenzthiazole-6-sulfonic acid) (mutant S168W, 25°C, pH 5.0) [Fernandez-Fueyo 2014]; 1.69 s-1 for veratryl alcohol (mutant T162S/S168W/F258E/F262M/F268K/Q271N/S272R/S275G, 25°C, pH 5.0) [Fernandez-Fueyo 2014]; 7 s-1 for Reactive Black 5 (mutant T162S/S168W/F258E/F262M/F268K/Q271N/S272R/S275G, 25°C, pH 5.0) [Fernandez-Fueyo 2014]; 7.8 s-1 for Reactive Black 5 (mutant S168W, 25°C, pH 5.0) [Fernandez-Fueyo 2014]; 60.5 s-1 for Mn(II) (mutant S168W, 25°C, pH 5.0) [Fernandez-Fueyo 2014]; 66.9 s-1 for Mn(II) (mutant T162S/S168W/F258E/F262M/F268K/Q271N/S272R/S275G, 25°C, pH 5.0) [Fernandez-Fueyo 2014]; 83 s-1 for Mn(II) (wild-type, 25°C, pH 5.0) [Fernandez-Fueyo 2014]; 5.3 s-1 for Mn(II) (pH 5.0, 25°C, recombinant isozyme) [Lin 2018]; 9.1 s-1 for Mn(II) (pH 5.0, 25°C, recombinant isozyme) [Lin 2018]
kcat/KM in Gelatoporia subvermispora: 0.078 mM-1 s-1 for veratryl alcohol (mutant T162S/S168W/F258E/F262M/F268K/Q271N/S272R/S275G, 25°C, pH 5.0) [Fernandez-Fueyo 2014]; 0.197 mM-1 s-1 for veratryl alcohol (mutant S168W, 25°C, pH 5.0) [Fernandez-Fueyo 2014]; 23 mM-1 s-1 for 2,2'-azino-bis(3-ethylbenzthiazole-6-sulfonic acid) (mutant S168W, 25°C, pH 5.0) [Fernandez-Fueyo 2014]; 619 mM-1 s-1 for Reactive Black 5 (mutant S168W, 25°C, pH 5.0) [Fernandez-Fueyo 2014]; 1310 mM-1 s-1 for Reactive Black 5 (mutant T162S/S168W/F258E/F262M/F268K/Q271N/S272R/S275G, 25°C, pH 5.0) [Fernandez-Fueyo 2014]; 6060 mM-1 s-1 for Mn(II) (mutant T162S/S168W/F258E/F262M/F268K/Q271N/S272R/S275G, 25°C, pH 5.0) [Fernandez-Fueyo 2014]; 7110 mM-1 s-1 for Mn(II) (mutant S168W, 25°C, pH 5.0) [Fernandez-Fueyo 2014]; 9540 mM-1 s-1 for Mn(II) (wild-type, 25°C, pH 5.0) [Fernandez-Fueyo 2014]; 402.7 mM-1 s-1 for Mn(II) (pH 5.0, 25°C, recombinant isozyme) [Lin 2018]; 434.4 mM-1 s-1 for Mn(II) (pH 5.0, 25°C, recombinant isozyme) [Lin 2018]
Function in Gelatoporia subvermispora: evolution (MnP124076 is the only short MnP found in Ceriporiopsis subvermispora, MnP157986 is an extralong MnP and has the longest amino acid sequence. MnP50297 and MnP117436 are an extralong MnP and a long MnP, respectively, and they are the most abundantly produced MnPs in each subfamily by Ceriporiopsis subvermispora grown in aspen wood-containing medium) [Lin 2018]; physiological function (manganese peroxidase is a key contributor in the microbial ligninolytic system. It mainly oxidizes Mn2+ ions that remain present in wood and soils, into more reactive Mn3+ form, stabilized by fungal chelators like oxalic acids. Mn3+ acts as a diffusible redox intermediate, a low molecular weight compound, which breaks phenolic lignin and produces free radicals that have a tendency to disintegrate involuntarily) [Chowdhary 2019]
Expression in Gelatoporia subvermispora: copper increases the transcript levels of the manganese peroxidase genes mnp1 and mnp2 (up-regulated) [Alvarez 2009]
Localisation in Gelatoporia subvermispora: extracellular [Ruttimann 1992, Ruttimann-Johnson 1994, Hofrichter 2002]
Source tissue in Gelatoporia subvermispora: culture condition (grown on Japanese beech and cedar wood, Eucalyptus grandis wood, and Bamboo culms) [Chowdhary 2019]
Post-translational modification in Gelatoporia subvermispora: glycoprotein [Ruttimann-Johnson 1994, Hofrichter 2002]
Variants in Gelatoporia subvermispora: S168W (mutation introduced to confer Vversatile peroxidase-type activity, EC 1.11.1.16, on aromatic substrates and dyes. Variant conserves the high catalytic efficiency of isoform MnP6 oxidizing Mn2+ and gains the ability to oxidize veratryl alcohol as well as reactive black 5) [Fernandez-Fueyo 2014]; T162S/S168W/F258E/F262M/F268K/Q271N/S272R/S275G (mutation introduced to confer Vversatile peroxidase-type activity, EC 1.11.1.16, on aromatic substrates and dyes. Variant conserves the high catalytic efficiency of isoform MnP6 oxidizing Mn2+ and gains the ability to oxidize veratryl alcohol as well as reactive black 5) [Fernandez-Fueyo 2014]; four MnPs from three MnP 88 subfamilies (extralong, long, and short MnPs) in Ceriporiopsis subvermispora are selected as model proteins for developing a universal method for MnP production, overview [Lin 2018]
Molecular weight in Gelatoporia subvermispora: 52500-62500 Da [Hofrichter 2002]
pH optimum in Gelatoporia subvermispora: 3.5 (substrate 2,6-dimethoxyphenol) [Lin 2018]; 5 (substrate Mn(II)) [Lin 2018]
Temperature optimum in Gelatoporia subvermispora: 30 °C (assay at) [Ruttimann 1992]; 25-30 °C (assay at) [Lin 2018]; 30 °C [Chowdhary 2019]
Crystal structure in Gelatoporia subvermispora: crystal structure [Hofrichter 2002]
Cloning in Gelatoporia subvermispora: expression in Escherichia coli [Fernandez-Fueyo 2014]; gene MnP10, DNA and amino acid sequence determination and analysis, recombinant expression of His-tagged enzyme in Escherichia coli strain BL21(DE3) as soluble protein. Coexpression with disulfide bond isomerase C (DsbC) [Lin 2018]; gene MnP12, DNA and amino acid sequence determination and analysis, recombinant expression of His-tagged enzyme in Escherichia coli strain BL21(DE3) as soluble protein. Coexpression with disulfide bond isomerase C (DsbC) [Lin 2018]; gene MnP2, DNA and amino acid sequence determination and analysis, recombinant expression of His-tagged enzyme in Escherichia coli strain BL21(DE3) as soluble protein. Coexpression with disulfide bond isomerase C (DsbC) [Lin 2018]
Purification in Gelatoporia subvermispora: partial purification [Ruttimann 1992]; from Ceriporiopsis subvermispora by gel filtration and chromatography on a Mono-Q column [Sato 2009]; recombinant soluble His-tagged enzyme from Escherichia coli strain BL21(DE3) in presence of 1 mM CaCl2 by nickel affinity chromatography, dialysis, followed by anion exchange chromatography, ultrafiltration, and gel filtration. Heme incorporation into MnP after purification, and removal of excess heme by high speed centrifugation at 50000 x g [Lin 2018]

References:
[Ruttimann 1992] Ruttimann, C.; Schwember, E.; Salas, L.; Cullen, D.; Vicuna, R. Ligninolytic enzymes of the white rot basidiomycetes Phlebia brevispora and Ceriporiopsis subvermispora (1992), Biotechnol. Appl. Biochem., 16, 64-76.
[Giardina 2000] Giardina, P.; Palmieri, G.; Fontanella, B.; Rivieccio, V; Sannia, G. Manganese peroxidase isoenzymes produced by Pleurotus ostreatus grown on wood sadwust (2000), Arch. Biochem. Biophys., 376, 171-179.
[Sarkar 1997] Sarkar, S.; Martinez, A.T.; Martinez, M.J. Biochemical and molecular characterization of a manganese peroxidase isoenzyme from Pleurotus ostreatus (1997), Biochim. Biophys. Acta, 1339, 23-30.
[Ruttimann-Johnson 1994] Ruttimann-Johnson, C.; Cullen, D.; Lamar, R.T. Manganese peroxidases of the white rot fungus Phanerochaete sordida (1994), Appl. Environ. Microbiol., 60, 599-605.
[Martinez 1996] Martinez, M.J.; Ruiz-Duenas, F.J.; Guillen, F.; Martinez, A.T. Purification and catalytic properties of two manganese peroxidase isoenzymes from Pleurotus eryngii (1996), Eur. J. Biochem., 237, 424-432.
[Palma 2000] Palma, C.; Martinez, A.T.; Lema, J.M.; Martinez, M.J. Different fungal manganese-oxidizing peroxidases: A comparison between Bjerkandera sp. and Phanerochaete chrysosporium (2000), J. Biotechnol., 77, 235-245.
[Hofrichter 2002] Hofrichter, M. Review: Lignin conversion by manganese peroxidase (MnP) (2002), Enzyme Microb. Technol., 30, 454-466.
[Kamitsuji 2004] Kamitsuji, H.; Honda, Y.; Watanabe, T.; Kuwahara, M. Production and induction of manganese peroxidase isozymes in a white-rot fungus Pleurotus ostreatus (2004), Appl. Microbiol. Biotechnol., 65, 287-294.
[Kamitsuji 2005] Kamitsuji, H.; Watanabe, T.; Honda, Y.; Kuwahara, M. Direct oxidation of polymeric substrates by multifunctional manganese peroxidase isoenzyme from Pleurotus ostreatus without redox mediators (2005), Biochem. J., 386, 387-393.
[Lisov 2003] Lisov, A.V.; Leontievsky, A.A.; Golovleva, L.A. Hybrid Mn-peroxidase from the ligninolytic fungus Panus tigrinus 8/18. Isolation, substrate specificity, and catalytic cycle (2003), Biochemistry, 68, 1027-1035.
[Deguchi 2002] Deguchi, T.; Matsubara, M.; Nishida, T. NADH oxidation by manganese peroxidase with or without alpha-hydroxy acid (2002), Biosci. Biotechnol. Biochem., 66, 717-721.
[Sato 2009] Sato, S.; Ohashi, Y.; Kojima, M.; Watanabe, T.; Honda, Y.; Watanabe, T. Degradation of sulfide linkages between isoprenes by lipid peroxidation catalyzed by manganese peroxidase (2009), Chemosphere, 77, 798-804.
[Alvarez 2009] Alvarez, J.M.; Canessa, P.; Mancilla, R.A.; Polanco, R.; Santibanez, P.A.; Vicuna, R. Expression of genes encoding laccase and manganese-dependent peroxidase in the fungus Ceriporiopsis subvermispora is mediated by an ACE1-like copper-fist transcription factor (2009), Fungal Genet. Biol., 46, 104-111.
[Petruccioli 2009] Petruccioli, M.; Frasconi, M.; Quaratino, D.; Covino, S.; Favero, G.; Mazzei, F.; Federici, F.; DAnnibale, A. Kinetic and redox properties of MnP II, a major manganese peroxidase isoenzyme from Panus tigrinus CBS 577.79 (2009), J. Biol. Inorg. Chem., 14, 1153-1163.
[Erden 2009] Erden, E.; Cigdem Ucar, M.; Gezer, T.; Pazarlioglu, N. Screening for ligninolytic enzymes from autochthonous fungi and applications for decolorization of Remazole Marine Blue (2009), Braz. J. Microbiol., 40, 346-353.
[Fernandez-Fueyo 2014] Fernandez-Fueyo, E.; Ruiz-Duenas, F.J.; Martinez, A.T. Engineering a fungal peroxidase that degrades lignin at very acidic pH (2014), Biotechnol. Biofuels, 7, 114 .
[Duan 2018] Duan, Z.; Shen, R.; Liu, B.; Yao, M.; Jia, R. Comprehensive investigation of a dye-decolorizing peroxidase and a manganese peroxidase from Irpex lacteus F17, a lignin-degrading basidiomycete (2018), AMB Express, 8, 119 .
[Li 2019] Li, L.; Liu, B.; Yang, J.; Zhang, Q.; He, C.; Jia, R. Catalytic properties of a short manganese peroxidase from Irpex lacteus F17 and the role of Glu166 in the Mn2+-independent activity (2019), Int. J. Biol. Macromol., 136, 859-869 .
[Lin 2018] Lin, M.I.; Nagata, T.; Katahira, M. High yield production of fungal manganese peroxidases by E. coli through soluble expression, and examination of the activities (2018), Protein Expr. Purif., 145, 45-52 .
[Chowdhary 2019] Chowdhary, P.; Shukla, G.; Raj, G.; Ferreira, L.; Bharagava, R. Microbial manganese peroxidase a ligninolytic enzyme and its ample opportunities in research (2019), SN Appl. Sci., 1, 45 .